EFNB2
Organism: Homo sapiens
Identifier: P52799
Protein name: Ephrin-B2

Regulation collected from pathway and interaction resources:
1. EPHB4 (Ephrin type-B receptor 4) acts on EFNB2 [CellCall, CellPhoneDB, HINT, HPMR, HPRD, IntAct, PhosphoPoint, Ramilowski2015, Wang; PMID 22660185, 16867992, 26481148, 33961781, 7534404, 12051776, 9718367]
2. EPHA4 (Ephrin type-A receptor 4) acts on EFNB2 [CellPhoneDB, DIP, HINT, HPRD, IntAct, Lit-BM-17, PhosphoPoint, Ramilowski2015; PMID 22660185, 19836338, 19875447, 12761826]
3. EPHB2 (Ephrin type-B receptor 2) activates EFNB2 [BioGRID, CellCall, CellPhoneDB, HINT, HPRD, PhosphoPoint, PhosphoSite, Ramilowski2015, Wang, iPTMnet, phosphoELM; PMID 11780069, 33961781, 15096211, 15951569]
4. EPHB1 (Ephrin type-B receptor 1) acts on EFNB2 [CellCall, CellPhoneDB, HPMR, HPRD, PhosphoPoint, Ramilowski2015, Wang; PMID 9330863, 10066262, 8559144]
5. EPHA3 (Ephrin type-A receptor 3) acts on EFNB2 [BioGRID, HINT, HPRD, PhosphoPoint; PMID 8559144, 9195962]
6. EPHB6 (Ephrin type-B receptor 6) acts on EFNB2 [CellCall, CellPhoneDB, HPRD, PhosphoPoint; PMID 10648835]
7. GRM1 (Metabotropic glutamate receptor 1) acts on EFNB2 [HPRD, Ramilowski2015; PMID 15745950]
8. GRM5 (Metabotropic glutamate receptor 5) acts on EFNB2 [HPRD, Ramilowski2015; PMID 15745950]
9. KDR (Vascular endothelial growth factor receptor 2) acts on EFNB2 [Cellinker; PMID 20445540]
10. PECAM1 (Platelet endothelial cell adhesion molecule) acts on EFNB2 [HPRD, Ramilowski2015; PMID 16357318]
11. SRC (Proto-oncogene tyrosine-protein kinase Src) acts on EFNB2 [HPRD, PhosphoPoint, Wang; PMID 8878483]
12. Signalling regulators without a cited paper, each activates EFNB2: EFNA1 [Wang]
13. Signalling regulators without a cited paper, each acts on EFNB2: EPHB3 [CellCall, CellPhoneDB, Ramilowski2015]; EPHB6 [Ramilowski2015]
14. Signalling regulators without a cited paper, each inhibits EFNB2: PHGDH [Wang]
15. AR (Androgen receptor) regulates transcription of EFNB2 [HTRIdb; PMID 20610535]
16. FOXP3 (Forkhead box protein P3) regulates transcription of EFNB2 [HTRIdb; PMID 20554955]
17. GLI1 (Transcription activator GLI1) induces transcription of EFNB2 [TFactS; PMID 19095649]
18. NOTCH1 (Neurogenic locus notch homolog protein 1) induces transcription of EFNB2 [GOA; PMID 17336907]
19. RBPJ (Recombining binding protein suppressor of hairless) induces transcription of EFNB2 [GOA; PMID 17336907]
20. hsa-miR-204-5p targets the mRNA of EFNB2 [miRTarBase; PMID 23204229]
21. hsa-miR-20b-5p targets the mRNA of EFNB2 [miRTarBase; PMID 22438230]
22. hsa-miR-582-5p targets the mRNA of EFNB2 [miRTarBase; PMID 25176332]
23. Small molecules without a cited paper, each acts on EFNB2: 129269915, 135565884, 24821094, 71226662 [CancerDrugsDB]
24. Phosphorylation at Tyr304 by EPHB2 [HPRD, KEA, PhosphoSite, phosphoELM; PMID 15096211, 15951569]
25. Binding partners, no direction known: NCK2 [ELM, HINT, HPRD, IntAct, Lit-BM-17, SPIKE; PMID 15764601, 12206665, 12606549, 16713569]; RGS3 [HINT, HPRD; PMID 15458844, 33961781]

Intercellular roles and location: adhesion, cell adhesion, cell surface, cell surface ligand, extracellular, intracellular, ligand, plasma membrane, plasma membrane transmembrane, transmembrane, transmembrane predicted
NetPath pathways: Epidermal growth factor receptor (EGFR)
SignaLink pathways: Receptor tyrosine kinase